Type: complex
Organism: Homo sapiens

Curated causal relations that act on it:
phosphatidylcholine (chemical) is a component of [this complex].
  Evidence (PMID 25627476; Homo sapiens): The OMM is comprised of a phospholipid bilayer that houses vital components such as metabolic enzymes and transport proteins he OMM contains a variety of lipids. The major components of this bilayer include phosphatidylcholine (PC), phosphatidylethanolamine (PE) and phosphatidylinositol (PI)  It has been reported that in the mammalian OMM, the most prominent of these lipids are PC (~54 % of total), PE (~29 %) and PI (~14 %) (Daum and Vance 1997). The remaining lipids comprise approximately 3 % of the total OMM composition.

phosphatidylethanolamine (chemical) is a component of [this complex].
  Evidence (PMID 25627476; Homo sapiens): The OMM is comprised of a phospholipid bilayer that houses vital components such as metabolic enzymes and transport proteins he OMM contains a variety of lipids. The major components of this bilayer include phosphatidylcholine (PC), phosphatidylethanolamine (PE) and phosphatidylinositol (PI)  It has been reported that in the mammalian OMM, the most prominent of these lipids are PC (~54 % of total), PE (~29 %) and PI (~14 %) (Daum and Vance 1997). The remaining lipids comprise approximately 3 % of the total OMM composition.

phosphatidylinositol (chemical) is a component of [this complex].
  Evidence (PMID 25627476; Homo sapiens): The OMM is comprised of a phospholipid bilayer that houses vital components such as metabolic enzymes and transport proteins he OMM contains a variety of lipids. The major components of this bilayer include phosphatidylcholine (PC), phosphatidylethanolamine (PE) and phosphatidylinositol (PI)  It has been reported that in the mammalian OMM, the most prominent of these lipids are PC (~54 % of total), PE (~29 %) and PI (~14 %) (Daum and Vance 1997). The remaining lipids comprise approximately 3 % of the total OMM composition.

Regulated entity: Outer_mitochondrial_membrane
Identifier: SIGNOR-C410
Members: phosphatidylethanolamine, phosphatidylinositol, phosphatidylcholine